2-Hydroxy-4-isopropenylcyclohexane-1-carboxyl-CoA (cpd08731) in ModelSEED biochemistry

formula C31H46N7O18P3S, charge -4, mass 930.0; SMILES C=C(C)C1CCC(C(=O)SCCNC(=O)CCNC(=O)[C@H](O)C(C)(C)COP(=O)([O-])OP(=O)([O-])OC[C@H]2O[C@@H](n3cnc4c(N)ncnc43)[C@H](O)[C@@H]2OP(=O)([O-])[O-])C(O)C1; InChIKey MHSFKYBKMYLOCI-IFBDJYIYSA-J

KEGG C11934; MetaCyc 2-OH-4-IPCH-1-carboxyl-CoA

Consumed in:
- 2-Hydroxy-4-isopropenylcyclohexane-1-carboxyl-CoA => H2O + Perillyl-CoA (rxn04237, EC 4.2.1.-)
- 2-Hydroxy-4-isopropenylcyclohexane-1-carboxyl-CoA + A <=> 4-Isopropenyl-2-oxy-cyclohexanecarboxyl-CoA + AH2 (rxn07103, EC 1.1.-.-)
- NAD + 2-Hydroxy-4-isopropenylcyclohexane-1-carboxyl-CoA <=> NADH + H+ + 4-Isopropenyl-2-oxy-cyclohexanecarboxyl-CoA (rxn57158)